A KEGG ortholog group

[Functional classification]
- KEGG Orthology (KO) > Brite Hierarchies > Protein families: genetic information processing > Ubiquitin system
- Ubiquitin system > Ubiquitin ligases (E3) > Multi subunit Ring-finger type E3 > CTLH complex

The ortholog described above: armadillo repeat-containing protein 8
KEGG ortholog K23336
Symbol: ARMC8

[Genes in model organisms]
- Homo sapiens (human): ARMC8
- Mus musculus (house mouse): Armc8
- Arabidopsis thaliana (thale cress): AT1G51350
- Rattus norvegicus (rat): Armc8
- Danio rerio (zebrafish): armc8
- Schizosaccharomyces pombe (fission yeast): gid5
- Oryza sativa japonica (Japanese rice): 4350991

[References]
- Kobayashi N et al. RanBPM, Muskelin, p48EMLP, p44CTLH, and the armadillo-repeat proteins ARMC8alpha and ARMC8beta are components of the CTLH complex. Gene 396:236-47 (2007) doi:10.1016/j.gene.2007.02.032
